hif1aa (ZFIN:ZDB-GENE-080917-55)
GO-CAM causal activity model. Organism: Danio rerio.

Annotated activities:
- hif1aa acts causally upstream of or within regulation of angiogenesis [genetic interaction: PMID 28524872]
- hif1aa acts causally upstream of or within macrophage migration [genetic interaction: PMID 28524872]